Reaction: L-normetanephrine:oxygen oxidoreductase (deaminating) (copper-containing)
KEGG reaction R04893

Equation:
L-Normetanephrine + H2O + Oxygen <=> 3-Methoxy-4-hydroxyphenylglycolaldehyde + Ammonia + Hydrogen peroxide

Compounds:
H2O (C00001, H2O)
Oxygen (C00007, O2)
Ammonia (C00014, NH3)
Hydrogen peroxide (C00027, H2O2)
3-Methoxy-4-hydroxyphenylglycolaldehyde (C05583, C9H10O4)
L-Normetanephrine (C05589, C9H13NO3)

Substrate-product pairs:
3-Methoxy-4-hydroxyphenylglycolaldehyde / L-Normetanephrine (RC00160)
Oxygen / Hydrogen peroxide (RC02755)

Pathways:
Tyrosine metabolism (map00350)
Metabolic pathways (map01100)

Enzymes:
monoamine oxidase (EC 1.4.3.4)

Orthologs:
monoamine oxidase (MAO, aofH, K00274): human MAOA, MAOB
